IscR regulon
Haemophilus parasuis SH0165, RegPrecise 3

Biological process: Iron-sulfur cluster biogenesis
Effector: Iron-sulfur cluster redox state
Regulator family: Rrf2
Regulator locus tag: HAPS_0052
Regulog: IscR - Pasteurellales
Regulator type: Transcription factor
Regulation mode: activator (repressor)
Size: 3 genes in 1 operons
Method: comparative genomics reconstruction; positions are relative to the first gene's start codon

Regulated operons:
- iscR-iscS-iscU. Site: AATATTGACTAAATTAGTAGGGTAT at -70 (score 6). Genes: iscR (HAPS_0052): Iron-sulfur cluster regulator IscR; iscS (HAPS_0053): Cysteine desulfurase (EC 2.8.1.7), IscS subfamily; iscU (HAPS_0054): Iron-sulfur cluster assembly scaffold protein IscU.
